azoxystrobin (part 2 of 3)
Rattus norvegicus, Comparative Toxicogenomics Database, MeSH C087670

- [azoxystrobin co-treated with 2-chloro-N-(4-chlorobiphenyl-2-yl)nicotinamide co-treated with Chlorpyrifos co-treated with Glyphosate co-treated with imidacloprid co-treated with Thiabendazole] results in increased expression of GRAMD1A mRNA (PMID 33854195)
- [azoxystrobin co-treated with 2-chloro-N-(4-chlorobiphenyl-2-yl)nicotinamide co-treated with Chlorpyrifos co-treated with Glyphosate co-treated with imidacloprid co-treated with Thiabendazole] results in decreased methylation of GRIA1 gene (PMID 33854195)
- [azoxystrobin co-treated with 2-chloro-N-(4-chlorobiphenyl-2-yl)nicotinamide co-treated with Chlorpyrifos co-treated with Glyphosate co-treated with imidacloprid co-treated with Thiabendazole] results in decreased expression of GRINA mRNA (PMID 33854195)
- [azoxystrobin co-treated with 2-chloro-N-(4-chlorobiphenyl-2-yl)nicotinamide co-treated with Chlorpyrifos co-treated with Glyphosate co-treated with imidacloprid co-treated with Thiabendazole] results in decreased methylation of GSDMA gene (PMID 33854195)
- [azoxystrobin co-treated with 2-chloro-N-(4-chlorobiphenyl-2-yl)nicotinamide co-treated with Chlorpyrifos co-treated with Glyphosate co-treated with imidacloprid co-treated with Thiabendazole] results in decreased expression of GSTK1 mRNA (PMID 33854195)
- [azoxystrobin co-treated with 2-chloro-N-(4-chlorobiphenyl-2-yl)nicotinamide co-treated with Chlorpyrifos co-treated with Glyphosate co-treated with imidacloprid co-treated with Thiabendazole] results in decreased methylation of HAPSTR2 gene (PMID 33854195)
- [azoxystrobin co-treated with 2-chloro-N-(4-chlorobiphenyl-2-yl)nicotinamide co-treated with Chlorpyrifos co-treated with Glyphosate co-treated with imidacloprid co-treated with Thiabendazole] results in decreased expression of HARS1 mRNA (PMID 33854195)
- [azoxystrobin co-treated with 2-chloro-N-(4-chlorobiphenyl-2-yl)nicotinamide co-treated with Chlorpyrifos co-treated with Glyphosate co-treated with imidacloprid co-treated with Thiabendazole] results in decreased expression of HEBP1 mRNA (PMID 33854195)
- [azoxystrobin co-treated with 2-chloro-N-(4-chlorobiphenyl-2-yl)nicotinamide co-treated with Chlorpyrifos co-treated with Glyphosate co-treated with imidacloprid co-treated with Thiabendazole] results in increased expression of HES1 mRNA (PMID 33854195)
- [azoxystrobin co-treated with 2-chloro-N-(4-chlorobiphenyl-2-yl)nicotinamide co-treated with Chlorpyrifos co-treated with Glyphosate co-treated with imidacloprid co-treated with Thiabendazole] results in decreased expression of HS3ST3B1 mRNA (PMID 33854195)
- [azoxystrobin co-treated with 2-chloro-N-(4-chlorobiphenyl-2-yl)nicotinamide co-treated with Chlorpyrifos co-treated with Glyphosate co-treated with imidacloprid co-treated with Thiabendazole] results in decreased expression of HSD11B2 mRNA (PMID 33854195)
- [azoxystrobin co-treated with 2-chloro-N-(4-chlorobiphenyl-2-yl)nicotinamide co-treated with Chlorpyrifos co-treated with Glyphosate co-treated with imidacloprid co-treated with Thiabendazole] results in decreased expression of HSD17B10 mRNA (PMID 33854195)
- [azoxystrobin co-treated with 2-chloro-N-(4-chlorobiphenyl-2-yl)nicotinamide co-treated with Chlorpyrifos co-treated with Glyphosate co-treated with imidacloprid co-treated with Thiabendazole] results in increased expression of HSD17B2 mRNA (PMID 33854195)
- [azoxystrobin co-treated with 2-chloro-N-(4-chlorobiphenyl-2-yl)nicotinamide co-treated with Chlorpyrifos co-treated with Glyphosate co-treated with imidacloprid co-treated with Thiabendazole] results in decreased expression of HSPA1B mRNA (PMID 33854195)
- [azoxystrobin co-treated with 2-chloro-N-(4-chlorobiphenyl-2-yl)nicotinamide co-treated with Chlorpyrifos co-treated with Glyphosate co-treated with imidacloprid co-treated with Thiabendazole] results in decreased expression of HSPBP1 mRNA (PMID 33854195)
- [azoxystrobin co-treated with 2-chloro-N-(4-chlorobiphenyl-2-yl)nicotinamide co-treated with Chlorpyrifos co-treated with Glyphosate co-treated with imidacloprid co-treated with Thiabendazole] results in increased expression of IER3 mRNA (PMID 33854195)
- [azoxystrobin co-treated with 2-chloro-N-(4-chlorobiphenyl-2-yl)nicotinamide co-treated with Chlorpyrifos co-treated with Glyphosate co-treated with imidacloprid co-treated with Thiabendazole] results in increased methylation of IFNA12L gene (PMID 33854195)
- [azoxystrobin co-treated with 2-chloro-N-(4-chlorobiphenyl-2-yl)nicotinamide co-treated with Chlorpyrifos co-treated with Glyphosate co-treated with imidacloprid co-treated with Thiabendazole] results in decreased expression of IGFBP1 mRNA (PMID 33854195)
- [azoxystrobin co-treated with 2-chloro-N-(4-chlorobiphenyl-2-yl)nicotinamide co-treated with Chlorpyrifos co-treated with Glyphosate co-treated with imidacloprid co-treated with Thiabendazole] results in increased methylation of IGKV2-112L2 gene (PMID 33854195)
- [azoxystrobin co-treated with 2-chloro-N-(4-chlorobiphenyl-2-yl)nicotinamide co-treated with Chlorpyrifos co-treated with Glyphosate co-treated with imidacloprid co-treated with Thiabendazole] results in increased expression of INPP5F mRNA (PMID 33854195)
- [azoxystrobin co-treated with 2-chloro-N-(4-chlorobiphenyl-2-yl)nicotinamide co-treated with Chlorpyrifos co-treated with Glyphosate co-treated with imidacloprid co-treated with Thiabendazole] results in increased expression of IQCB1 mRNA (PMID 33854195)
- [azoxystrobin co-treated with 2-chloro-N-(4-chlorobiphenyl-2-yl)nicotinamide co-treated with Chlorpyrifos co-treated with Glyphosate co-treated with imidacloprid co-treated with Thiabendazole] results in decreased expression of IRF2BP2 mRNA (PMID 33854195)
- [azoxystrobin co-treated with 2-chloro-N-(4-chlorobiphenyl-2-yl)nicotinamide co-treated with Chlorpyrifos co-treated with Glyphosate co-treated with imidacloprid co-treated with Thiabendazole] results in decreased expression of ITPRIP mRNA (PMID 33854195)
- [azoxystrobin co-treated with 2-chloro-N-(4-chlorobiphenyl-2-yl)nicotinamide co-treated with Chlorpyrifos co-treated with Glyphosate co-treated with imidacloprid co-treated with Thiabendazole] results in increased expression of JUNB mRNA (PMID 33854195)
- [azoxystrobin co-treated with 2-chloro-N-(4-chlorobiphenyl-2-yl)nicotinamide co-treated with Chlorpyrifos co-treated with Glyphosate co-treated with imidacloprid co-treated with Thiabendazole] results in increased methylation of KATNIP gene (PMID 33854195)
- [azoxystrobin co-treated with 2-chloro-N-(4-chlorobiphenyl-2-yl)nicotinamide co-treated with Chlorpyrifos co-treated with Glyphosate co-treated with imidacloprid co-treated with Thiabendazole] results in increased expression of KHDC4 mRNA (PMID 33854195)
- [azoxystrobin co-treated with 2-chloro-N-(4-chlorobiphenyl-2-yl)nicotinamide co-treated with Chlorpyrifos co-treated with Glyphosate co-treated with imidacloprid co-treated with Thiabendazole] results in increased expression of KLF10 mRNA (PMID 33854195)
- [azoxystrobin co-treated with 2-chloro-N-(4-chlorobiphenyl-2-yl)nicotinamide co-treated with Chlorpyrifos co-treated with Glyphosate co-treated with imidacloprid co-treated with Thiabendazole] results in decreased expression of KLF2 mRNA (PMID 33854195)
- [azoxystrobin co-treated with 2-chloro-N-(4-chlorobiphenyl-2-yl)nicotinamide co-treated with Chlorpyrifos co-treated with Glyphosate co-treated with imidacloprid co-treated with Thiabendazole] results in increased methylation of KLHL10 gene (PMID 33854195)
- [azoxystrobin co-treated with 2-chloro-N-(4-chlorobiphenyl-2-yl)nicotinamide co-treated with Chlorpyrifos co-treated with Glyphosate co-treated with imidacloprid co-treated with Thiabendazole] results in decreased expression of LGALSL mRNA (PMID 33854195)
- [azoxystrobin co-treated with 2-chloro-N-(4-chlorobiphenyl-2-yl)nicotinamide co-treated with Chlorpyrifos co-treated with Glyphosate co-treated with imidacloprid co-treated with Thiabendazole] results in decreased methylation of LHX2 gene (PMID 33854195)
- [azoxystrobin co-treated with 2-chloro-N-(4-chlorobiphenyl-2-yl)nicotinamide co-treated with Chlorpyrifos co-treated with Glyphosate co-treated with imidacloprid co-treated with Thiabendazole] results in increased expression of LILRB3 mRNA (PMID 33854195)
- [azoxystrobin co-treated with 2-chloro-N-(4-chlorobiphenyl-2-yl)nicotinamide co-treated with Chlorpyrifos co-treated with Glyphosate co-treated with imidacloprid co-treated with Thiabendazole] results in decreased expression of LITAF mRNA (PMID 33854195)
- [azoxystrobin co-treated with 2-chloro-N-(4-chlorobiphenyl-2-yl)nicotinamide co-treated with Chlorpyrifos co-treated with Glyphosate co-treated with imidacloprid co-treated with Thiabendazole] results in decreased expression of LNX2 mRNA (PMID 33854195)
- [azoxystrobin co-treated with 2-chloro-N-(4-chlorobiphenyl-2-yl)nicotinamide co-treated with Chlorpyrifos co-treated with Glyphosate co-treated with imidacloprid co-treated with Thiabendazole] results in increased methylation of LOXL3 gene (PMID 33854195)
- [azoxystrobin co-treated with 2-chloro-N-(4-chlorobiphenyl-2-yl)nicotinamide co-treated with Chlorpyrifos co-treated with Glyphosate co-treated with imidacloprid co-treated with Thiabendazole] results in increased methylation of LPCAT1 gene (PMID 33854195)
- [azoxystrobin co-treated with 2-chloro-N-(4-chlorobiphenyl-2-yl)nicotinamide co-treated with Chlorpyrifos co-treated with Glyphosate co-treated with imidacloprid co-treated with Thiabendazole] results in increased methylation of LPGAT1 gene (PMID 33854195)
- [azoxystrobin co-treated with 2-chloro-N-(4-chlorobiphenyl-2-yl)nicotinamide co-treated with Chlorpyrifos co-treated with Glyphosate co-treated with imidacloprid co-treated with Thiabendazole] results in increased expression of LPIN3 mRNA (PMID 33854195)
- [azoxystrobin co-treated with 2-chloro-N-(4-chlorobiphenyl-2-yl)nicotinamide co-treated with Chlorpyrifos co-treated with Glyphosate co-treated with imidacloprid co-treated with Thiabendazole] results in decreased expression of LTA4H mRNA (PMID 33854195)
- [azoxystrobin co-treated with 2-chloro-N-(4-chlorobiphenyl-2-yl)nicotinamide co-treated with Chlorpyrifos co-treated with Glyphosate co-treated with imidacloprid co-treated with Thiabendazole] results in increased methylation of LURAP1L gene (PMID 33854195)
- [azoxystrobin co-treated with 2-chloro-N-(4-chlorobiphenyl-2-yl)nicotinamide co-treated with Chlorpyrifos co-treated with Glyphosate co-treated with imidacloprid co-treated with Thiabendazole] results in decreased expression of MAPKAPK2 mRNA (PMID 33854195)
- [azoxystrobin co-treated with 2-chloro-N-(4-chlorobiphenyl-2-yl)nicotinamide co-treated with Chlorpyrifos co-treated with Glyphosate co-treated with imidacloprid co-treated with Thiabendazole] results in increased expression of MARF1 mRNA (PMID 33854195)
- [azoxystrobin co-treated with 2-chloro-N-(4-chlorobiphenyl-2-yl)nicotinamide co-treated with Chlorpyrifos co-treated with Glyphosate co-treated with imidacloprid co-treated with Thiabendazole] results in increased expression of MED12L mRNA (PMID 33854195)
- [azoxystrobin co-treated with 2-chloro-N-(4-chlorobiphenyl-2-yl)nicotinamide co-treated with Chlorpyrifos co-treated with Glyphosate co-treated with imidacloprid co-treated with Thiabendazole] results in increased expression of METTL14 mRNA (PMID 33854195)
- [azoxystrobin co-treated with 2-chloro-N-(4-chlorobiphenyl-2-yl)nicotinamide co-treated with Chlorpyrifos co-treated with Glyphosate co-treated with imidacloprid co-treated with Thiabendazole] results in increased methylation of MFAP5 gene (PMID 33854195)
- [azoxystrobin co-treated with 2-chloro-N-(4-chlorobiphenyl-2-yl)nicotinamide co-treated with Chlorpyrifos co-treated with Glyphosate co-treated with imidacloprid co-treated with Thiabendazole] results in decreased expression of MIF mRNA (PMID 33854195)
- [azoxystrobin co-treated with 2-chloro-N-(4-chlorobiphenyl-2-yl)nicotinamide co-treated with Chlorpyrifos co-treated with Glyphosate co-treated with imidacloprid co-treated with Thiabendazole] results in decreased expression of MIR122 mRNA (PMID 34626815)
- [azoxystrobin co-treated with 2-chloro-N-(4-chlorobiphenyl-2-yl)nicotinamide co-treated with Chlorpyrifos co-treated with Glyphosate co-treated with imidacloprid co-treated with Thiabendazole] results in decreased expression of MIR130A mRNA (PMID 34626815)
- [azoxystrobin co-treated with 2-chloro-N-(4-chlorobiphenyl-2-yl)nicotinamide co-treated with Chlorpyrifos co-treated with Glyphosate co-treated with imidacloprid co-treated with Thiabendazole] results in increased expression of MIR146A mRNA (PMID 34626815)
- [azoxystrobin co-treated with 2-chloro-N-(4-chlorobiphenyl-2-yl)nicotinamide co-treated with Chlorpyrifos co-treated with Glyphosate co-treated with imidacloprid co-treated with Thiabendazole] results in decreased expression of MIR193 mRNA (PMID 34626815)
- [azoxystrobin co-treated with 2-chloro-N-(4-chlorobiphenyl-2-yl)nicotinamide co-treated with Chlorpyrifos co-treated with Glyphosate co-treated with imidacloprid co-treated with Thiabendazole] results in decreased expression of MIR22 mRNA (PMID 34626815)
- [azoxystrobin co-treated with 2-chloro-N-(4-chlorobiphenyl-2-yl)nicotinamide co-treated with Chlorpyrifos co-treated with Glyphosate co-treated with imidacloprid co-treated with Thiabendazole] results in decreased expression of MIR32 mRNA (PMID 34626815)
- [azoxystrobin co-treated with 2-chloro-N-(4-chlorobiphenyl-2-yl)nicotinamide co-treated with Chlorpyrifos co-treated with Glyphosate co-treated with imidacloprid co-treated with Thiabendazole] results in decreased expression of MIR33 mRNA (PMID 34626815)
- [azoxystrobin co-treated with 2-chloro-N-(4-chlorobiphenyl-2-yl)nicotinamide co-treated with Chlorpyrifos co-treated with Glyphosate co-treated with imidacloprid co-treated with Thiabendazole] results in increased expression of MIR486 mRNA (PMID 34626815)
- [azoxystrobin co-treated with 2-chloro-N-(4-chlorobiphenyl-2-yl)nicotinamide co-treated with Chlorpyrifos co-treated with Glyphosate co-treated with imidacloprid co-treated with Thiabendazole] results in decreased expression of MLYCD mRNA (PMID 33854195)
- [azoxystrobin co-treated with 2-chloro-N-(4-chlorobiphenyl-2-yl)nicotinamide co-treated with Chlorpyrifos co-treated with Glyphosate co-treated with imidacloprid co-treated with Thiabendazole] results in decreased expression of MOCS2 mRNA (PMID 33854195)
- [azoxystrobin co-treated with 2-chloro-N-(4-chlorobiphenyl-2-yl)nicotinamide co-treated with Chlorpyrifos co-treated with Glyphosate co-treated with imidacloprid co-treated with Thiabendazole] results in increased expression of MORC3 mRNA (PMID 33854195)
- [azoxystrobin co-treated with 2-chloro-N-(4-chlorobiphenyl-2-yl)nicotinamide co-treated with Chlorpyrifos co-treated with Glyphosate co-treated with imidacloprid co-treated with Thiabendazole] results in increased expression of MRGBP mRNA (PMID 33854195)
- [azoxystrobin co-treated with 2-chloro-N-(4-chlorobiphenyl-2-yl)nicotinamide co-treated with Chlorpyrifos co-treated with Glyphosate co-treated with imidacloprid co-treated with Thiabendazole] results in increased expression of MRNIP mRNA (PMID 33854195)
- [azoxystrobin co-treated with 2-chloro-N-(4-chlorobiphenyl-2-yl)nicotinamide co-treated with Chlorpyrifos co-treated with Glyphosate co-treated with imidacloprid co-treated with Thiabendazole] results in decreased expression of MRPL44 mRNA (PMID 33854195)
- [azoxystrobin co-treated with 2-chloro-N-(4-chlorobiphenyl-2-yl)nicotinamide co-treated with Chlorpyrifos co-treated with Glyphosate co-treated with imidacloprid co-treated with Thiabendazole] results in decreased expression of MRPS18B mRNA (PMID 33854195)
- [azoxystrobin co-treated with 2-chloro-N-(4-chlorobiphenyl-2-yl)nicotinamide co-treated with Chlorpyrifos co-treated with Glyphosate co-treated with imidacloprid co-treated with Thiabendazole] results in decreased expression of MTARC1 mRNA (PMID 33854195)
- [azoxystrobin co-treated with 2-chloro-N-(4-chlorobiphenyl-2-yl)nicotinamide co-treated with Chlorpyrifos co-treated with Glyphosate co-treated with imidacloprid co-treated with Thiabendazole] results in decreased expression of MYO10 mRNA (PMID 33854195)
- [azoxystrobin co-treated with 2-chloro-N-(4-chlorobiphenyl-2-yl)nicotinamide co-treated with Chlorpyrifos co-treated with Glyphosate co-treated with imidacloprid co-treated with Thiabendazole] results in increased expression of N4BP2L2 mRNA (PMID 33854195)
- [azoxystrobin co-treated with 2-chloro-N-(4-chlorobiphenyl-2-yl)nicotinamide co-treated with Chlorpyrifos co-treated with Glyphosate co-treated with imidacloprid co-treated with Thiabendazole] results in increased expression of NAE1 mRNA (PMID 33854195)
- [azoxystrobin co-treated with 2-chloro-N-(4-chlorobiphenyl-2-yl)nicotinamide co-treated with Chlorpyrifos co-treated with Glyphosate co-treated with imidacloprid co-treated with Thiabendazole] results in increased methylation of NDUFB11 gene (PMID 33854195)
- [azoxystrobin co-treated with 2-chloro-N-(4-chlorobiphenyl-2-yl)nicotinamide co-treated with Chlorpyrifos co-treated with Glyphosate co-treated with imidacloprid co-treated with Thiabendazole] results in increased expression of NFE2 mRNA (PMID 33854195)
- [azoxystrobin co-treated with 2-chloro-N-(4-chlorobiphenyl-2-yl)nicotinamide co-treated with Chlorpyrifos co-treated with Glyphosate co-treated with imidacloprid co-treated with Thiabendazole] results in decreased expression of NFIL3 mRNA (PMID 33854195)
- [azoxystrobin co-treated with 2-chloro-N-(4-chlorobiphenyl-2-yl)nicotinamide co-treated with Chlorpyrifos co-treated with Glyphosate co-treated with imidacloprid co-treated with Thiabendazole] results in increased expression of NR0B2 mRNA (PMID 33854195)
- [azoxystrobin co-treated with 2-chloro-N-(4-chlorobiphenyl-2-yl)nicotinamide co-treated with Chlorpyrifos co-treated with Glyphosate co-treated with imidacloprid co-treated with Thiabendazole] results in increased expression of NR1D1 mRNA (PMID 33854195)
- [azoxystrobin co-treated with 2-chloro-N-(4-chlorobiphenyl-2-yl)nicotinamide co-treated with Chlorpyrifos co-treated with Glyphosate co-treated with imidacloprid co-treated with Thiabendazole] results in increased expression of NR1D2 mRNA (PMID 33854195)
- [azoxystrobin co-treated with 2-chloro-N-(4-chlorobiphenyl-2-yl)nicotinamide co-treated with Chlorpyrifos co-treated with Glyphosate co-treated with imidacloprid co-treated with Thiabendazole] results in decreased expression of NUCKS1 mRNA (PMID 33854195)
- [azoxystrobin co-treated with 2-chloro-N-(4-chlorobiphenyl-2-yl)nicotinamide co-treated with Chlorpyrifos co-treated with Glyphosate co-treated with imidacloprid co-treated with Thiabendazole] results in increased methylation of OLR943 gene (PMID 33854195)
- [azoxystrobin co-treated with 2-chloro-N-(4-chlorobiphenyl-2-yl)nicotinamide co-treated with Chlorpyrifos co-treated with Glyphosate co-treated with imidacloprid co-treated with Thiabendazole] results in decreased expression of OPLAH mRNA (PMID 33854195)
- [azoxystrobin co-treated with 2-chloro-N-(4-chlorobiphenyl-2-yl)nicotinamide co-treated with Chlorpyrifos co-treated with Glyphosate co-treated with imidacloprid co-treated with Thiabendazole] results in decreased methylation of ORAI3 gene (PMID 33854195)
- [azoxystrobin co-treated with 2-chloro-N-(4-chlorobiphenyl-2-yl)nicotinamide co-treated with Chlorpyrifos co-treated with Glyphosate co-treated with imidacloprid co-treated with Thiabendazole] results in decreased methylation of PABIR1 gene (PMID 33854195)
- [azoxystrobin co-treated with 2-chloro-N-(4-chlorobiphenyl-2-yl)nicotinamide co-treated with Chlorpyrifos co-treated with Glyphosate co-treated with imidacloprid co-treated with Thiabendazole] results in increased methylation of PARPBP gene (PMID 33854195)
- [azoxystrobin co-treated with 2-chloro-N-(4-chlorobiphenyl-2-yl)nicotinamide co-treated with Chlorpyrifos co-treated with Glyphosate co-treated with imidacloprid co-treated with Thiabendazole] results in decreased expression of PDLIM1 mRNA (PMID 33854195)
- [azoxystrobin co-treated with 2-chloro-N-(4-chlorobiphenyl-2-yl)nicotinamide co-treated with Chlorpyrifos co-treated with Glyphosate co-treated with imidacloprid co-treated with Thiabendazole] results in increased expression of PDP1 mRNA (PMID 33854195)
- [azoxystrobin co-treated with 2-chloro-N-(4-chlorobiphenyl-2-yl)nicotinamide co-treated with Chlorpyrifos co-treated with Glyphosate co-treated with imidacloprid co-treated with Thiabendazole] results in decreased methylation of PDZD2 gene (PMID 33854195)
- [azoxystrobin co-treated with 2-chloro-N-(4-chlorobiphenyl-2-yl)nicotinamide co-treated with Chlorpyrifos co-treated with Glyphosate co-treated with imidacloprid co-treated with Thiabendazole] results in decreased expression of PER1 mRNA (PMID 33854195)
- [azoxystrobin co-treated with 2-chloro-N-(4-chlorobiphenyl-2-yl)nicotinamide co-treated with Chlorpyrifos co-treated with Glyphosate co-treated with imidacloprid co-treated with Thiabendazole] results in increased expression of PER3 mRNA (PMID 33854195)
- [azoxystrobin co-treated with 2-chloro-N-(4-chlorobiphenyl-2-yl)nicotinamide co-treated with Chlorpyrifos co-treated with Glyphosate co-treated with imidacloprid co-treated with Thiabendazole] results in decreased expression of PGK1 mRNA (PMID 33854195)
- [azoxystrobin co-treated with 2-chloro-N-(4-chlorobiphenyl-2-yl)nicotinamide co-treated with Chlorpyrifos co-treated with Glyphosate co-treated with imidacloprid co-treated with Thiabendazole] results in increased expression of PIAS3 mRNA (PMID 33854195)
- [azoxystrobin co-treated with 2-chloro-N-(4-chlorobiphenyl-2-yl)nicotinamide co-treated with Chlorpyrifos co-treated with Glyphosate co-treated with imidacloprid co-treated with Thiabendazole] results in increased expression of PIP4P1 mRNA (PMID 33854195)
- [azoxystrobin co-treated with 2-chloro-N-(4-chlorobiphenyl-2-yl)nicotinamide co-treated with Chlorpyrifos co-treated with Glyphosate co-treated with imidacloprid co-treated with Thiabendazole] results in increased expression of PLEKHG5 mRNA (PMID 33854195)
- [azoxystrobin co-treated with 2-chloro-N-(4-chlorobiphenyl-2-yl)nicotinamide co-treated with Chlorpyrifos co-treated with Glyphosate co-treated with imidacloprid co-treated with Thiabendazole] results in increased expression of PLK2 mRNA (PMID 33854195)
- [azoxystrobin co-treated with 2-chloro-N-(4-chlorobiphenyl-2-yl)nicotinamide co-treated with Chlorpyrifos co-treated with Glyphosate co-treated with imidacloprid co-treated with Thiabendazole] results in decreased methylation of PLPP4 gene (PMID 33854195)
- [azoxystrobin co-treated with 2-chloro-N-(4-chlorobiphenyl-2-yl)nicotinamide co-treated with Chlorpyrifos co-treated with Glyphosate co-treated with imidacloprid co-treated with Thiabendazole] results in decreased expression of PMVK mRNA (PMID 33854195)
- [azoxystrobin co-treated with 2-chloro-N-(4-chlorobiphenyl-2-yl)nicotinamide co-treated with Chlorpyrifos co-treated with Glyphosate co-treated with imidacloprid co-treated with Thiabendazole] results in decreased expression of PNKD mRNA (PMID 33854195)
- [azoxystrobin co-treated with 2-chloro-N-(4-chlorobiphenyl-2-yl)nicotinamide co-treated with Chlorpyrifos co-treated with Glyphosate co-treated with imidacloprid co-treated with Thiabendazole] results in decreased expression of PNRC1 mRNA (PMID 33854195)
- [azoxystrobin co-treated with 2-chloro-N-(4-chlorobiphenyl-2-yl)nicotinamide co-treated with Chlorpyrifos co-treated with Glyphosate co-treated with imidacloprid co-treated with Thiabendazole] results in decreased methylation of POR gene (PMID 33854195)
- [azoxystrobin co-treated with 2-chloro-N-(4-chlorobiphenyl-2-yl)nicotinamide co-treated with Chlorpyrifos co-treated with Glyphosate co-treated with imidacloprid co-treated with Thiabendazole] results in decreased expression of PPARD mRNA (PMID 33854195)
- [azoxystrobin co-treated with 2-chloro-N-(4-chlorobiphenyl-2-yl)nicotinamide co-treated with Chlorpyrifos co-treated with Glyphosate co-treated with imidacloprid co-treated with Thiabendazole] results in increased expression of PRDM15 mRNA (PMID 33854195)
- [azoxystrobin co-treated with 2-chloro-N-(4-chlorobiphenyl-2-yl)nicotinamide co-treated with Chlorpyrifos co-treated with Glyphosate co-treated with imidacloprid co-treated with Thiabendazole] results in decreased expression of PRELID2 mRNA (PMID 33854195)
- [azoxystrobin co-treated with 2-chloro-N-(4-chlorobiphenyl-2-yl)nicotinamide co-treated with Chlorpyrifos co-treated with Glyphosate co-treated with imidacloprid co-treated with Thiabendazole] results in decreased expression of PRELP mRNA (PMID 33854195)
- [azoxystrobin co-treated with 2-chloro-N-(4-chlorobiphenyl-2-yl)nicotinamide co-treated with Chlorpyrifos co-treated with Glyphosate co-treated with imidacloprid co-treated with Thiabendazole] results in decreased expression of PROSER2 mRNA (PMID 33854195)
- [azoxystrobin co-treated with 2-chloro-N-(4-chlorobiphenyl-2-yl)nicotinamide co-treated with Chlorpyrifos co-treated with Glyphosate co-treated with imidacloprid co-treated with Thiabendazole] results in increased expression of PRPF39 mRNA (PMID 33854195)
- [azoxystrobin co-treated with 2-chloro-N-(4-chlorobiphenyl-2-yl)nicotinamide co-treated with Chlorpyrifos co-treated with Glyphosate co-treated with imidacloprid co-treated with Thiabendazole] results in decreased methylation of PRSS3B gene (PMID 33854195)
- [azoxystrobin co-treated with 2-chloro-N-(4-chlorobiphenyl-2-yl)nicotinamide co-treated with Chlorpyrifos co-treated with Glyphosate co-treated with imidacloprid co-treated with Thiabendazole] results in decreased expression of PSMC2 mRNA (PMID 33854195)
- [azoxystrobin co-treated with 2-chloro-N-(4-chlorobiphenyl-2-yl)nicotinamide co-treated with Chlorpyrifos co-treated with Glyphosate co-treated with imidacloprid co-treated with Thiabendazole] results in decreased expression of PSMC4 mRNA (PMID 33854195)
- [azoxystrobin co-treated with 2-chloro-N-(4-chlorobiphenyl-2-yl)nicotinamide co-treated with Chlorpyrifos co-treated with Glyphosate co-treated with imidacloprid co-treated with Thiabendazole] results in decreased expression of PSMC5 mRNA (PMID 33854195)
